Text mining of the figure suggests these Homo sapiens genes: NFKB1, GABPA, NFE2L2, ITK, SLC22A3

Caption: It is commonly accepted that dysregulation of NF-κB can lead to autoimmune diseases, chronic inflammation, and cancer. This scheme demonstrates the especially important role of ECM stiffness. Advanced age, bacterial and viral infection, and particles from air pollution reinforce the ECM, and increased stiffness activates the NF-kB pathway and causes epithelial-to-mesenchymal transition, leading to cancer initiation. The polyphenol curcumin can inhibit NF-κB due to Nrf2 activation and can retard cancer initiation.
Paper: Nanocomposite Hydrogels and Extracellular Matrix—Advantages and Associated Risks. Garry Kerch. Gels. 2023 Sep;9(9):754. PMC10530377, F2
Pathway figure: Nanocomposite Hydrogels and Extracellular Matrix—Advantages and Associated Risks
